Reaction class: C1x-C8x:*-*:C2x+N1y-C8x+N5y; N1y-N5y:*-*:C1x+C1y+C2x-C8x+C1y+C8x
KEGG reaction class RC03456 (atom-type changes at the reaction centre, the different atoms and the matched atoms)

## Substrate-product pairs
* NAD+ / 1,6-Dihydro-beta-NAD

## Reactions
* 1,6-Dihydro-beta-NAD + H+ + Oxygen <=> NAD+ + Hydrogen peroxide (R11505)
